Two Short Repeats in the 5′ Untranslated Region of Insulin-like Androgenic Gland Factor in Procambarus clarkii (PcIAG) That Regulate PcIAG Expression
Two Short Repeats in the 5′ Untranslated Region of Insulin-like Androgenic Gland Factor in Procambarus clarkii (PcIAG) That Regulate PcIAG Expression. Siqi Yang, et al. Int J Mol Sci. 2022 Sep;23(18):10348. PMC9499548, F4

The miRNAs and Wnt signaling pathways being involved in PcIAG expression, the association of sex-related pathways with Wnt signaling pathways, and the expression profile of the genes related to Wnt signaling pathways after siRNA interference. Green-filled boxes denote the two pathways in the Wnt signaling pathway and miRNA involved in PcIAG expression. The pink-filled box denotes oocyte meiosis. The orange fill box denotes the estrogen signaling pathway. A blue-filled box denotes progesterone-mediated oocyte maturation. A yellow-filled box denotes ovarian steroidogenesis. The red-filled box denotes the GnRH signaling pathway. The purple-filled box denotes the MAPK signaling pathway.

Text mining of the figure suggests these Homo sapiens genes: DVL1, MOS, CA1, RHOA, CUL1, JUND, JUN, NLK
